Proposed biosynthetic scheme for the galactofucosylation of high-mannose and paucimannosidic structures
Identification of multiple isomeric core chitobiose–modified high-mannose and paucimannose N-glycans in the planarian Schmidtea mediterranea. Sabarinath Peruvemba Subramanian, et al. J Biol Chem. 2018 May 4;293(18):6707-6720. PMC5936828, F7

Proposed biosynthetic scheme for the galactofucosylation of high-mannose and paucimannosidic structures. MALDI-TOF and TOF/TOF MS analyses of both permethylated and 2-AB–labeled N-glycans reveal the presence of multiple isomeric structures containing mono- and polygalactosylated core fucose structures. The presence of high mannose with such modifications suggests the occurrence of a GlcNAc-independent fucosylation pathway. The proposed biosynthetic scheme for the production of the above mentioned structures would involve core fucosylation reactions independent of β(1–2)-GlcNAc at the α(1–3)-Man arm and subsequent galactosylation (via GALT-1-1 or GALT-1-2 (*) whose functions are currently unknown) and trimming by mannosidase (represented by the dotted lines and the red box). An alternate biosynthetic scheme would involve GlcNAc-dependent biosynthesis where Man-5 to Man-2 are formed through the sequential action of FUT-8, hexosaminidase, mannosidase II, and GALT-1. This biosynthetic scheme was constructed using the data on molecular ions obtained through MALDI-TOF MS spectra of PNGase A–released N-glycans. The molecular ions indicated are singly charged monosodiated permethylated N-glycans. Gn, N-acetylglucosamine.

Automatic matches of the figure's words to Homo sapiens gene names (unchecked): FUT8, GAL
